Pathway: isopentenyl diphosphate biosynthesis via DXP pathway
Organism: Shewanella sp. (strain ANA-3)

Class: Isoprenoid biosynthesis

Sub-pathway: isopentenyl diphosphate from 1-deoxy-D-xylulose 5-phosphate
Step 1 of 6: 1-deoxy-D-xylulose 5-phosphate reductoisomerase, gene dxr (Shewana3_2809), UniProt A0KZ17, EC 1.1.1.267
  1-deoxy-D-xylulose 5-phosphate + NADPH + H(+) => 2-C-methyl-D-erythritol 4-phosphate + NADP(+) [RHEA:13717]
  Cofactors: Mg(2+), Mn(2+)
  Evidence for the pathway: by sequence model
Step 3 of 6: 4-diphosphocytidyl-2-C-methyl-D-erythritol kinase, gene ispE (Shewana3_0766), UniProt A0KT85, EC 2.7.1.148
  4-CDP-2-C-methyl-D-erythritol + ATP = 4-CDP-2-C-methyl-D-erythritol 2-phosphate + ADP + H(+) [RHEA:18437]
  Function: Catalyzes the phosphorylation of the position 2 hydroxy group of 4-diphosphocytidyl-2C-methyl-D-erythritol.
  Evidence for the pathway: by sequence model
Step 4 of 6: 2-C-methyl-D-erythritol 2,4-cyclodiphosphate synthase, gene ispF (Shewana3_1119), UniProt A0KU85, EC 4.6.1.12
  4-CDP-2-C-methyl-D-erythritol 2-phosphate = 2-C-methyl-D-erythritol 2,4-cyclic diphosphate + CMP [RHEA:23864]
  Cofactors: a divalent metal cation
  Evidence for the pathway: by sequence model
Step 5 of 6: 4-hydroxy-3-methylbut-2-en-1-yl diphosphate synthase (flavodoxin), gene ispG (Shewana3_1229), UniProt A0KUJ5, EC 1.17.7.3
  (2E)-4-hydroxy-3-methylbut-2-enyl diphosphate + oxidized [flavodoxin] + H2O + 2 H(+) = 2-C-methyl-D-erythritol 2,4-cyclic diphosphate + reduced [flavodoxin] [RHEA:43604]
  Cofactors: [4Fe-4S] cluster
  Evidence for the pathway: by sequence model
